Alanine and Aspartate Metabolism in an organism that the file does not name
Subsystem of OptFlux repository model iLB1027, a genome-scale metabolic model of an organism that the file does not name. It holds 3 reactions and 3 genes.
The model file names no subsystems; reactions are grouped by the subsystem or pathway that their identifiers have in BiGG, VMH, KEGG or MetaCyc, so a group may be only a fragment of its pathway.

1. L-alanine transaminase (ALATA_L_c), EC 2.6.1.2
   L-Alanine + 2-Oxoglutarate <=> L-Glutamate + Pyruvate  (cytoplasm)
   Genes: G_301554

2. L-alanine transaminase, mitochondria (ALATA_L_m), EC 2.6.1.2
   2-Oxoglutarate + L-Alanine <=> L-Glutamate + Pyruvate  (mitochondrion)
   Genes: G_306175

3. Alanine-tRNA ligase (ALATL_c), EC 6.1.1.7
   tRNA(Ala) + ATP + L-Alanine => AMP + L-Alanyl-tRNA(Ala) + Diphosphate  (cytoplasm)
   Genes: G_310669

Genes: G_301554, G_306175, G_310669